LOE 908
Bos taurus, Comparative Toxicogenomics Database, MeSH C081356

Effects on cell and tissue processes:
- LOE 908 inhibits the reaction [ADCYAP1 protein modified form results in increased manganese ion transmembrane transport], in Adrenal Medulla, Chromaffin Cells, Cells, Cultured (PMID 12183654)
- LOE 908 inhibits the reaction [[ADCYAP1 protein modified form results in increased manganese ion transmembrane transport] which results in increased uptake of Manganese], in Adrenal Medulla, Chromaffin Cells, Cells, Cultured (PMID 12183654)
- LOE 908 inhibits the reaction [Thapsigargin results in increased manganese ion transmembrane transport], in Adrenal Medulla, Chromaffin Cells, Cells, Cultured (PMID 12183654)
- LOE 908 inhibits the reaction [[Thapsigargin results in increased manganese ion transmembrane transport] which results in increased uptake of Manganese], in Adrenal Medulla, Chromaffin Cells, Cells, Cultured (PMID 12183654)
